Function of Hippo-YAP pathway in cardiomyocytes
Cell type specificity of Hippo-YAP signaling in cardiac development and disease. Jin Guan, et al. J Mol Cell Cardiol. 2025 Oct;207(NA). PMC13138687, F2

Function of Hippo-YAP pathway in cardiomyocytes. Activation of the core kinases MST1 and LATS2 in cardiomyocytes is mediated by scaffold proteins NF2 and RASSF1A, and the cofactor SAV1. MST1 promotes apoptosis and inhibits autophagy through inhibitory phosphorylation of Bcl-xL and Beclin-1, respectively. LATS2 inhibits YAP activation and promotes p53-mediated apoptosis. Hippo activation elicits cardiomyocyte death, adverse remodeling, and heart failure. Conversely, Hippo inactivation and YAP stimulation promotes cardiomyocyte proliferation and survival, and cardiac regeneration. The figure was created with BioRender.com

Text mining of the figure suggests these Homo sapiens genes: NF2, MST1, LATS2, AURKB, IGF1R, SOD2, CAT, PIK3CB
